formaldehyde oxidation II (glutathione-dependent)

5 reactions in ModelSEED biochemistry, ordered through shared intermediates.

1. S-(hydroxymethyl)glutathione synthase (rxn04791): GSH + Formaldehyde <=> S-(Hydroxymethyl)glutathione. EC 4.4.1.22; dG'0 -2.4 +/- 0.7 kcal/mol (eQuilibrator)
2. S-(hydroxymethyl)glutathione dehydrogenase (rxn04792): NAD + S-(Hydroxymethyl)glutathione <=> NADH + H+ + S-Formylglutathione. EC 1.-.-.-, 1.1.1.284; dG'0 2.8 +/- 0.7 kcal/mol (eQuilibrator)
3. S-Formylglutathione hydrolase (rxn00377): H2O + S-Formylglutathione => GSH + Formate + H+. EC 3.1.2.12; dG'0 -10.2 +/- 0.6 kcal/mol (eQuilibrator)
4. S-(hydroxymethyl)glutathione:NADP+ oxidoreductase (rxn04938): NADP + S-(Hydroxymethyl)glutathione <=> NADPH + H+ + S-Formylglutathione. EC 1.1.1.284; dG'0 2.8 +/- 0.7 kcal/mol (eQuilibrator)
5. S-(hydroxymethyl)glutathione:NAD+ oxidoreductase (rxn23825): S-(Hydroxymethyl)glutathione + NAD-P-OR-NOP <=> H+ + S-Formylglutathione + NADH-P-OR-NOP. EC 1.1.1.284

Classes: Formaldehyde Oxidation; C1 Compound Utilization and Assimilation; Degradation/Utilization/Assimilation

Contained in: superpathway of C1 compounds oxidation to CO2